MNXR178140: DMKCYT-RXN.c

Reaction: Cytochromes-B (MNXM507437) + Red-Demethylmenaquinol-Oxidoreductases (MNXM681080) = Ox-Demethylmenaquinone-Oxidoreductases (MNXM588562) + Cytochromes-B-Reduced (MNXM726612)
Not balanced or not checked.

The same reaction in each source database:
- ModelSEED rxn27831 (DMKCYT-RXN.c): Cytochromes-B + Red-Demethylmenaquinol-Oxidoreductases = Cytochromes-B-Reduced + Ox-Demethylmenaquinone-Oxidoreductases
